MNXR159730: reaction in the MetaNetX namespace

Reaction: NADH + (3S)-3-hydroxy-3-methylglutaryl-CoA = (R)-mevalonate + CoA + NAD(+)
Not balanced or not checked.

The same reaction in each source database:
- BiGG MVNOR: 4 H+ + Nicotinamide adenine dinucleotide - reduced + Hydroxymethylglutaryl CoA C27H39N7O20P3S = Coenzyme A + Nicotinamide adenine dinucleotide + (R)-mevalonate
